dTDP-3-acetamido-α-D-fucose biosynthesis

Organisms with evidence: Escherichia coli str. K-12 substr. MG1655, Saccharopolyspora spinosa, Haloferax volcanii, Streptomyces antibioticus, Saccharopolyspora erythraea NRRL 2338, Escherichia coli, Streptomyces sp. KCTC 0041BP, Aneurinibacillus thermoaerophilus, Streptomyces venezuelae, Actinoalloteichus caeruleus, Streptomyces argillaceus, Streptomyces ravidus, Streptomyces fradiae, Streptomyces peucetius subsp. caesius, Sulfurisphaera tokodaii, Micromonospora megalomicea, Streptomyces venezuelae ATCC 10712, Shewanella denitrificans OS217
Source: MetaCyc
The source copy stores no step order; order and directions below are inferred from shared metabolites.

Identifier: PWY-6953
Synonyms: dTDP-3-acetamido-α-D-fucose biosynthesis; dTDP-3-acetamido-3,6-dideoxy-α-D-galactose biosynthesis
Pathway class: dTDP-sugar Biosynthesis
Part of: superpathway of dTDP-glucose-derived O-antigen building blocks biosynthesis
Expected taxonomic range: Bacteria
Key reactions: bifunctional ketoisomerase / Nacetyltransferase

Reaction steps:
1. dTTP + α-D-glucopyranose 1-phosphate + H+ => dTDP-α-D-glucose + diphosphate (EC 2.7.7.24; DTDPGLUCOSEPP-RXN)
   enzyme: dTDP-glucose pyrophosphorylase [Escherichia coli], encoded by rffH (b3789); located in cytosol
   enzyme: glucose-1-phosphate thymidylyltransferase [Saccharopolyspora spinosa], encoded by gtt (Q93EK1)
   enzyme: glucose-1-phosphate thymidylyltransferase [Haloferax volcanii], encoded by agl11 (HVO_2057)
   enzyme: glucose-1-phosphate thymidylyltransferase [Streptomyces antibioticus], encoded by oleS (Q9RR29)
   enzyme: glucose-1-phosphate thymidylyltransferase [Saccharopolyspora erythraea], encoded by rfbA (A4FPS2)
   enzyme: glucose-1-phosphate thymidylyltransferase [Escherichia coli], encoded by rmlA (Q6E7F3)
   enzyme: glucose-1-phosphate thymidylyltransferase [Streptomyces sp. KCTC 0041BP], encoded by gerD (Q331R2)
   enzyme: glucose-1-phosphate thymidylyltransferase [Aneurinibacillus thermoaerophilus], encoded by rmlA (Q6T1W3)
   enzyme: glucose-1-phosphate thymidylyltransferase [Streptomyces venezuelae], encoded by desIII (Q9ZGH2), jadQ
   enzyme: glucose-1-phosphate thymidylyltransferase [Actinoalloteichus caeruleus], encoded by novV (Q9L9E6)
   enzyme: dTDP-glucose pyrophosphorylase [Escherichia coli], encoded by rfbA (b2039); cofactors: Mg2+; inhibited by UDP-D-glucose (competitive), diphosphate, dTDP-β-L-rhamnose, dTDP-α-D-glucose; located in cytosol
   enzyme: glucose-1-phosphate thymidylyltransferase, gene not recorded
   enzyme: glucose-1-phosphate thymidylyltransferase [Streptomyces argillaceus], encoded by mtmD (Q194R4)
   enzyme: glucose-1-phosphate thymidylyltransferase [Streptomyces ravidus], encoded by ravd (D1H0J0)
   enzyme: glucose-1-phosphate thymidylyltransferase [Streptomyces fradiae], encoded by tylA1 (Q54143)
   enzyme: glucose-1-phosphate thymidylyltransferase [Streptomyces peucetius subsp. caesius], encoded by dnmL (C6K8M0)
   enzyme: glucose-1-phosphate thymidylyltransferase [Sulfolobus tokodaii], encoded by ST0452 (STK_04520); cofactors: Mg2+
   enzyme: glucose-1-phosphate thymidylyltransferase [Micromonospora megalomicea], encoded by megL
2. dTDP-α-D-glucose => H2O + dTDP-4-dehydro-6-deoxy-α-D-glucopyranose (EC 4.2.1.46; DTDPGLUCDEHYDRAT-RXN)
   enzyme: dTDP-glucose 4,6-dehydratase [Streptomyces sp. KCTC 0041BP], encoded by gerE (Q331R3); cofactors: NAD+
   enzyme: dTDP-glucose 4,6-dehydratase [Escherichia coli], encoded by rmlB (Q6E7F4)
   enzyme: dTDP-glucose 4,6-dehydratase [Aneurinibacillus thermoaerophilus], encoded by rmlB (Q6T1W2)
   enzyme: dTDP-glucose 4,6-dehydratase [Streptomyces venezuelae], encoded by desIV (Q9ZGH3), jadT (Q939Q5)
   enzyme: dTDP-glucose 4,6-dehydratase [Actinoalloteichus caeruleus], encoded by novT (Q9L9E8)
   enzyme: dTDP-glucose 4,6-dehydratase, gene not recorded
   enzyme: dTDP-glucose 4,6-dehydratase [Streptomyces fradiae], encoded by tylA2 (Q54144)
   enzyme: dTDP-glucose 4,6-dehydratase [Escherichia coli], encoded by rfbB (b2041); cofactors: NAD+; inhibited by R'C(R)SH, dTDP-6-deoxy-α-D-glucose (competitive); located in cytosol
   enzyme: dTDP-glucose 4,6-dehydratase [Streptomyces argillaceus], encoded by mtmE (Q194R3)
   enzyme: dTDP-D-glucose 4,6-dehydratase [Streptomyces peucetius subsp. caesius], encoded by dnmM (Q9R5L1); cofactors: NAD+
   enzyme: dTDP-glucose 4,6-dehydratase [Streptomyces ravidus], encoded by ravE (D1H0J1); cofactors: NAD+
   enzyme: dTDP-glucose 4,6-dehydratase [Streptomyces antibioticus], encoded by oleE (Q9RR28)
   enzyme: dTDP-glucose-4,6-dehydratase [Haloferax volcanii], encoded by agl12 (HVO_2059)
   enzyme: dTDP-glucose 4,6-dehydratase [Saccharopolyspora erythraea], encoded by gdh (Q54116); cofactors: NAD+; inhibited by dTTP (competitive), dTDP (competitive)
   enzyme: dTDP-glucose 4,6-dehydratase [Escherichia coli], encoded by rffG (b3788); cofactors: NAD+; located in cytosol
   enzyme: dTDP-glucose 4,6-dehydratase [Saccharopolyspora spinosa], encoded by gdh (Q93EK0); activated by NAD+
   enzyme: dTDP-glucose 4,6-dehydratase [Micromonospora megalomicea], encoded by megM
3. dTDP-4-dehydro-6-deoxy-α-D-glucopyranose => dTDP-3-dehydro-6-deoxy-α-D-galactopyranose (EC 5.3.2.3; RXN-12839)
   enzyme: dTDP-6-deoxy-3,4-keto-hexulose isomerase [Shewanella denitrificans OS217], encoded by fdtD (Q12KT8)
   enzyme: dTDP-6-deoxy-3,4-keto-hexulose isomerase [Streptomyces ravidus], encoded by ravIM (D1H0I6)
   enzyme: dTDP-6-deoxy-3,4-keto-hexulose isomerase [Aneurinibacillus thermoaerophilus], encoded by fdtA (Q6T1W8)
4. dTDP-3-dehydro-6-deoxy-α-D-galactopyranose + L-glutamate <=> dTDP-3-amino-3,6-dideoxy-α-D-galactopyranose + 2-oxoglutarate (EC 2.6.1.90; RXN-12811)
   enzyme: dTDP-3-amino-3,6-dideoxy-α-D-galactopyranose transaminase, gene not recorded (protein dTDP-3-amino-3,6-dideoxy-α-D-galactopyranose transaminase monomer); cofactors: pyridoxal 5'-phosphate
   enzyme: dTDP-3-amino-3,6-dideoxy-α-D-galactopyranose transaminase [Aneurinibacillus thermoaerophilus], encoded by fdtB (Q6T1W6)
   enzyme: dTDP-3-amino-3,6-dideoxy-alpha-D-galactopyranose transaminase [Streptomyces ravidus], encoded by ravAMT
5. acetyl-CoA + dTDP-3-amino-3,6-dideoxy-α-D-galactopyranose => coenzyme A + dTDP-3-acetamido-α-D-fucose + H+ (EC 2.3.1.197; RXN-12806)
   enzyme: dTDP-3-amino-3,6-dideoxy-α-D-galactopyranose 3-N-acetyltransferase [Aneurinibacillus thermoaerophilus], encoded by fdtC (Q6T1W7)
   enzyme: dTDP-3-amino-3,6-dideoxy-α-D-galactopyranose 3-N-acetyltransferase [Shewanella denitrificans OS217], encoded by fdtD (Q12KT8)

Genes (37): rffH, gtt, agl11, oleS, rfbA, rmlA, gerD, desIII, novV, mtmD, ravd, tylA1, dnmL, ST0452, megL, jadQ, gerE, rmlB, desIV, novT, tylA2, rfbB, jadT, mtmE, dnmM, ravE, oleE, agl12, gdh, rffG, megM, fdtD, ravIM, fdtA, fdtB, ravAMT, fdtC
